Organism: Homo sapiens

Complexes listed under this subunit:
- [this subunit] x2 [PDB; PDB:2jju]
- [this subunit] x2 [PDB; PDB:2jjv]
- SIRB1_complex: [this subunit], TYROBP [CellPhoneDB]

Subunit: SIRPB1